# NIN
Type: protein
Organism: Homo sapiens
Identifier: Q8N4C6
Protein name: Ninein

Curated causal relations that act on it:
PCM1 (Pericentriolar material 1 protein) up-regulates NIN by relocalization.
  Evidence (PMID 12403812; Homo sapiens): Rna silencing of pcm-1 leads to reduced assembly of centrin, pericentrin, and ninein at the centrosome